Paraquat (part 6 of 11)
Mus musculus, Comparative Toxicogenomics Database, MeSH D010269

- Glyburide inhibits the reaction [[Paraquat co-treated with Maneb] results in increased expression of NLRP3 protein] (PMID 32375810)
- [Maneb co-treated with Paraquat] results in increased expression of NLRP3 protein (PMID 34052309)
- [Paraquat co-treated with Maneb] results in increased expression of NLRP3 protein (PMID 32375810)
- Silymarin inhibits the reaction [Paraquat results in increased expression of NLRP3 protein] (PMID 29054699)
- NME1 protein affects the susceptibility to Paraquat (PMID 28077425)
- [Maneb co-treated with Paraquat] results in decreased expression of NMNAT1 mRNA (PMID 36117858)
- [Maneb co-treated with Paraquat] results in decreased expression of NMNAT2 mRNA (PMID 36117858)
- [Maneb co-treated with Paraquat] results in decreased expression of NOG mRNA (PMID 23017109)
- [Maneb co-treated with Paraquat] results in decreased expression of NOL4 mRNA (PMID 36117858)
- 4-(4-fluorophenyl)-2-(4-hydroxyphenyl)-5-(4-pyridyl)imidazole inhibits the reaction [[Paraquat co-treated with Maneb] results in increased expression of NOS2 mRNA] (PMID 20455021)
- acetovanillone inhibits the reaction [[Maneb co-treated with Paraquat] results in increased expression of NOS2 mRNA] (PMID 28202386)
- acetovanillone inhibits the reaction [[Paraquat co-treated with Maneb] results in increased expression of NOS2 mRNA] (PMID 30797899)
- Acetylcysteine inhibits the reaction [Paraquat results in increased expression of NOS2 mRNA] (PMID 34863858)
- Acetylcysteine inhibits the reaction [Paraquat results in increased expression of NOS2 protein] (PMID 34863858)
- ethyl 6-(N-(2-chloro-4-fluorophenyl)sulfamoyl)cyclohex-1-ene-1-carboxylate inhibits the reaction [Paraquat results in increased expression of NOS2 mRNA] (PMID 30584891)
- Genistein inhibits the reaction [[Paraquat co-treated with Maneb] results in increased expression of NOS2 mRNA] (PMID 20455021)
- Glyburide inhibits the reaction [[Maneb co-treated with Paraquat] results in increased expression of NOS2 mRNA] (PMID 34052309)
- Glyburide inhibits the reaction [[Maneb co-treated with Paraquat] results in increased expression of NOS2 protein] (PMID 34052309)
- Glyburide inhibits the reaction [[Paraquat co-treated with Maneb] results in increased expression of NOS2 mRNA] (PMID 32375810)
- Glyburide inhibits the reaction [[Paraquat co-treated with Maneb] results in increased expression of NOS2 protein] (PMID 32375810)
- [Maneb co-treated with Paraquat] results in increased expression of NOS2 mRNA (PMID 23963992, 28202386, 34052309)
- [Maneb co-treated with Paraquat] results in increased expression of NOS2 protein (PMID 34052309)
- Melatonin inhibits the reaction [[Maneb co-treated with Paraquat] results in increased expression of NOS2 mRNA] (PMID 23963992)
- Minocycline inhibits the reaction [Paraquat results in increased expression of NOS2 protein] (PMID 38189626)
- [Paraquat co-treated with Maneb] results in increased expression of NOS2 mRNA (PMID 20455021, 29568078, 30797899)
- [Paraquat co-treated with Maneb] results in increased expression of NOS2 protein (PMID 20455021, 32375810)
- pimagedine inhibits the reaction [[Paraquat co-treated with Maneb] results in increased expression of NOS2 mRNA] (PMID 20455021)
- pirfenidone inhibits the reaction [Paraquat results in increased expression of NOS2 mRNA] (PMID 29273418)
- Plant Extracts inhibits the reaction [Paraquat results in increased expression of NOS2 mRNA] (PMID 27919828)
- Plant Extracts inhibits the reaction [Paraquat results in increased expression of NOS2 protein] (PMID 27919828)
- prolinedithiocarbamate inhibits the reaction [[Paraquat co-treated with Maneb] results in increased expression of NOS2 mRNA] (PMID 20455021)
- Silymarin inhibits the reaction [[Maneb co-treated with Paraquat] results in increased expression of NOS2 mRNA] (PMID 23963992)
- Taurine inhibits the reaction [[Paraquat co-treated with Maneb] results in increased expression of NOS2 mRNA] (PMID 29568078)
- U 0126 inhibits the reaction [Paraquat results in increased expression of NOS2 protein] (PMID 38763349)
- [Maneb co-treated with Paraquat] results in decreased expression of NOVA1 mRNA (PMID 36117858)
- pirfenidone inhibits the reaction [Paraquat results in increased expression of NOX1 mRNA] (PMID 29273418)
- Dapsone inhibits the reaction [Paraquat results in increased expression of NOX4 mRNA] (PMID 21765237)
- pirfenidone inhibits the reaction [Paraquat results in increased expression of NOX4 mRNA] (PMID 29273418)
- [Paraquat co-treated with Maneb] affects the expression of NPS mRNA (PMID 22563483)
- Paraquat inhibits the reaction [2-tert-butylhydroquinone results in increased expression of NQO1 mRNA] (PMID 31368498)
- resolvin D1 analog inhibits the reaction [Paraquat results in decreased expression of NQO1 mRNA] (PMID 30562684)
- rhyncophylline inhibits the reaction [Paraquat results in decreased expression of NQO1 mRNA] (PMID 33838153)
- SIRT6 promotes the reaction [Paraquat results in increased expression of NQO1 mRNA] (PMID 31216030)
- NR1I2 gene mutant form results in increased susceptibility to Paraquat (PMID 16195250)
- [Maneb co-treated with Paraquat] results in decreased expression of NR2F2 mRNA (PMID 36117858)
- [Paraquat co-treated with Maneb] affects the expression of NR4A1 mRNA (PMID 22563483)
- [Maneb co-treated with Paraquat] results in decreased expression of NRIP2 mRNA (PMID 36117858)
- [Maneb co-treated with Paraquat] results in decreased expression of NRN1 mRNA (PMID 36117858)
- [Paraquat co-treated with Maneb] affects the expression of NRTN mRNA (PMID 22563483)
- [Maneb co-treated with Paraquat] results in decreased expression of NTN1 mRNA (PMID 23017109)
- [Maneb co-treated with Paraquat] results in decreased expression of NTN4 mRNA (PMID 36117858)
- [Maneb co-treated with Paraquat] results in decreased expression of NTNG1 mRNA (PMID 36117858)
- [Maneb co-treated with Paraquat] results in decreased expression of NTRK2 mRNA (PMID 23963992)
- Melatonin inhibits the reaction [[Maneb co-treated with Paraquat] results in decreased expression of NTRK2 mRNA] (PMID 23963992)
- Silymarin inhibits the reaction [[Maneb co-treated with Paraquat] results in decreased expression of NTRK2 mRNA] (PMID 23963992)
- [Maneb co-treated with Paraquat] results in increased expression of NUDT10 mRNA (PMID 36117858)
- [Maneb co-treated with Paraquat] results in decreased expression of NYAP1 mRNA (PMID 36117858)
- [Maneb co-treated with Paraquat] results in increased expression of OAZ2 mRNA (PMID 23963992)
- Silymarin inhibits the reaction [[Maneb co-treated with Paraquat] results in increased expression of OAZ2 mRNA] (PMID 23963992)
- [Maneb co-treated with Paraquat] results in increased expression of ODF3B mRNA (PMID 36117858)
- [Maneb co-treated with Paraquat] results in decreased expression of OGFOD1 mRNA (PMID 36117858)
- [Maneb co-treated with Paraquat] results in decreased expression of ONECUT2 mRNA (PMID 36117858)
- ST2825 inhibits the reaction [Paraquat results in increased expression of OPA1 protein] (PMID 34811946)
- [Maneb co-treated with Paraquat] results in decreased expression of OSBPL6 mRNA (PMID 36117858)
- [Maneb co-treated with Paraquat] results in decreased expression of P2RY4 mRNA (PMID 23963992)
- Melatonin inhibits the reaction [[Maneb co-treated with Paraquat] results in decreased expression of P2RY4 mRNA] (PMID 23963992)
- [Maneb co-treated with Paraquat] results in decreased expression of PAK6 mRNA (PMID 36117858)
- [Maneb co-treated with Paraquat] results in decreased expression of PAMR1 mRNA (PMID 36117858)
- PARK7 gene mutant form affects the reaction [Paraquat affects the expression of PSMB5 protein] (PMID 17823202)
- PARK7 gene mutant form affects the reaction [Paraquat affects the expression of PSMC5 protein] (PMID 17823202)
- PARK7 protein affects the reaction [Paraquat results in increased abundance of Superoxides] (PMID 21300143)
- PARK7 protein affects the reaction [Paraquat results in increased cleavage of PARP1 protein] (PMID 21300143)
- PARK7 protein results in increased susceptibility to Paraquat (PMID 21300143)
- [Maneb co-treated with Paraquat] results in decreased expression of PARM1 mRNA (PMID 36117858)
- [Paraquat co-treated with ST2825] results in increased expression of PARP1 protein (PMID 34811946)
- [SNCA protein co-treated with Maneb co-treated with Paraquat] results in decreased expression of PAX5 mRNA (PMID 23017109)
- [Maneb co-treated with Paraquat] results in decreased expression of PCBD1 mRNA (PMID 36117858)
- [Maneb co-treated with Paraquat] results in decreased expression of PCDH11X mRNA (PMID 36117858)
- [Maneb co-treated with Paraquat] results in decreased expression of PCDH18 mRNA (PMID 36117858)
- [Maneb co-treated with Paraquat] results in increased expression of PCDH19 mRNA (PMID 36117858)
- [Maneb co-treated with Paraquat] results in increased expression of PCDH7 mRNA (PMID 23963992)
- Silymarin inhibits the reaction [[Maneb co-treated with Paraquat] results in increased expression of PCDH7 mRNA] (PMID 23963992)
- [Maneb co-treated with Paraquat] results in increased expression of PCDH9 mRNA (PMID 36117858)
- [Maneb co-treated with Paraquat] results in decreased expression of PCDHB14 mRNA (PMID 36117858)
- [Maneb co-treated with Paraquat] results in decreased expression of PCGF2 mRNA (PMID 36117858)
- [Maneb co-treated with Paraquat] results in increased expression of PCLAF mRNA (PMID 36117858)
- 3-bromo-7-nitroindazole inhibits the reaction [[Paraquat co-treated with Maneb] results in decreased expression of PCNA protein] (PMID 23985028)
- [Paraquat co-treated with Maneb] results in decreased expression of PCNA protein (PMID 23985028)
- [Paraquat co-treated with Maneb] affects the expression of PCP2 mRNA (PMID 22563483)
- [Paraquat co-treated with Maneb] results in increased expression of PDCD10 mRNA (PMID 18386188)
- [Maneb co-treated with Paraquat] results in decreased expression of PDE10A mRNA (PMID 36117858)
- [Maneb co-treated with Paraquat] results in decreased expression of PDE1B mRNA (PMID 23963992)
- [Maneb co-treated with Paraquat] results in increased expression of PDE1B mRNA (PMID 36117858)
- Melatonin inhibits the reaction [[Maneb co-treated with Paraquat] results in decreased expression of PDE1B mRNA] (PMID 23963992)
- [Maneb co-treated with Paraquat] results in decreased expression of PDE2A mRNA (PMID 36117858)
- [Maneb co-treated with Paraquat] results in increased expression of PDGFRA mRNA (PMID 23963992)
- Melatonin inhibits the reaction [[Maneb co-treated with Paraquat] results in increased expression of PDGFRA mRNA] (PMID 23963992)
- Levodopa inhibits the reaction [[Maneb co-treated with Paraquat] results in increased expression of PDHA1 protein] (PMID 23562983)
- [Maneb co-treated with Paraquat] results in decreased expression of PDHA1 mRNA (PMID 23963992)
- [Maneb co-treated with Paraquat] results in increased expression of PDHA1 protein (PMID 23562983)
- Silymarin inhibits the reaction [[Maneb co-treated with Paraquat] results in decreased expression of PDHA1 mRNA] (PMID 23963992)
- Minocycline inhibits the reaction [Paraquat results in increased expression of PDK1 protein] (PMID 38189626)
- [Maneb co-treated with Paraquat] results in decreased expression of PDZD2 mRNA (PMID 36117858)
- [Maneb co-treated with Paraquat] results in decreased expression of PDZD4 mRNA (PMID 36117858)
- [Maneb co-treated with Paraquat] results in increased expression of PDZD4 mRNA (PMID 36117858)
- [Maneb co-treated with Paraquat] results in increased expression of PEAR1 mRNA (PMID 36117858)
- Levodopa inhibits the reaction [[Maneb co-treated with Paraquat] results in decreased expression of PEBP1 protein] (PMID 23562983)
- [Maneb co-treated with Paraquat] results in decreased expression of PEBP1 protein (PMID 23562983)
- [Maneb co-treated with Paraquat] results in decreased expression of PEG10 mRNA (PMID 36117858)
- PER2 protein mutant form results in decreased susceptibility to Paraquat (PMID 25628599)
- [Maneb co-treated with Paraquat] results in increased expression of PERP mRNA (PMID 36117858)
- [Maneb co-treated with Paraquat] results in decreased expression of PFKFB4 mRNA (PMID 36117858)
- [Maneb co-treated with Paraquat] results in decreased expression of PGAP1 mRNA (PMID 36117858)
- [Maneb co-treated with Paraquat] results in decreased expression of PGM2 mRNA (PMID 36117858)
- [Maneb co-treated with Paraquat] results in decreased expression of PGM2L1 mRNA (PMID 36117858)
- [Paraquat co-treated with Maneb] results in decreased expression of PGS1 mRNA (PMID 18386188)
- [Paraquat co-treated with Maneb] results in increased expression of PIGC mRNA (PMID 18386188)
- PIGL protein affects the susceptibility to Paraquat (PMID 25250048)
- [Maneb co-treated with Paraquat] results in decreased expression of PIGW mRNA (PMID 36117858)
- Minocycline inhibits the reaction [Paraquat results in increased expression of PIK3CB protein] (PMID 38189626)
- [Maneb co-treated with Paraquat] results in increased expression of PIK3R3 mRNA (PMID 36117858)
- Melatonin promotes the reaction [Paraquat results in increased expression of PINK1 protein] (PMID 37028639)
- Paraquat affects the reaction [PINK1 protein affects the abundance of Dopamine] (PMID 22043175)
- PINK1 mutant form results in increased susceptibility to Paraquat (PMID 22043175)
- [PINK1 mutant form results in increased susceptibility to Paraquat] which results in decreased abundance of Dopamine (PMID 22043175)
- [Maneb co-treated with Paraquat] results in increased expression of PITPNM3 mRNA (PMID 36117858)
- [Maneb co-treated with Paraquat] results in decreased expression of PKIB mRNA (PMID 36117858)
- [Paraquat co-treated with Maneb] affects the expression of PLCE1 mRNA (PMID 22563483)
- [Maneb co-treated with Paraquat] results in decreased expression of PLEKHM2 mRNA (PMID 36117858)
- [Maneb co-treated with Paraquat] results in decreased expression of PLPP4 mRNA (PMID 36117858)
- [Maneb co-treated with Paraquat] results in decreased expression of PLXNA1 mRNA (PMID 36117858)
- [Maneb co-treated with Paraquat] results in decreased expression of PLXNC1 mRNA (PMID 36117858)
- Paraquat promotes the reaction [PML protein binds to PML protein] (PMID 20609355)
- Paraquat results in increased sumoylation of and results in increased localization of and results in increased degradation of [PML protein mutant form binds to PML protein mutant form] (PMID 20609355)
- Lithium Chloride inhibits the reaction [Paraquat results in decreased expression of PMP22 mRNA] (PMID 27788593)
- Lithium Chloride inhibits the reaction [Paraquat results in decreased expression of PMP22 protein] (PMID 27788593)
- [Maneb co-treated with Paraquat] results in decreased expression of POLR1B mRNA (PMID 36117858)
- Acetylcysteine inhibits the reaction [Paraquat results in decreased methylation of POLR1C mRNA] (PMID 34425375)
- [Paraquat co-treated with Maneb] results in decreased expression of POLR1C mRNA (PMID 18386188)
- [Paraquat co-treated with Maneb] affects the expression of POLR2K mRNA (PMID 22563483)
- [Maneb co-treated with Paraquat] results in decreased expression of POM121 mRNA (PMID 36117858)
- POR protein results in increased susceptibility to Paraquat (PMID 16495354)
- POU1F1 gene mutant form results in decreased susceptibility to Paraquat (PMID 16713617)
- pirinixic acid affects the reaction [PPARA protein affects the susceptibility to Paraquat] (PMID 15375163)
- PPARG gene polymorphism results in decreased susceptibility to Paraquat (PMID 18083318)
- PPARG protein results in increased susceptibility to Paraquat (PMID 18083318)
- [Maneb co-treated with Paraquat] results in decreased expression of PPFIA3 mRNA (PMID 36117858)
- [Maneb co-treated with Paraquat] results in increased expression of PPFIA3 mRNA (PMID 36117858)
- [Maneb co-treated with Paraquat] results in decreased expression of PPIP5K1 mRNA (PMID 36117858)
- [Maneb co-treated with Paraquat] results in decreased expression of PPP1R3F mRNA (PMID 36117858)
- [Maneb co-treated with Paraquat] results in decreased expression of PPP2R2C mRNA (PMID 36117858)
- [Maneb co-treated with Paraquat] results in decreased expression of PPP6R1 mRNA (PMID 36117858)
- [Maneb co-treated with Paraquat] results in decreased expression of PPWD1 mRNA (PMID 36117858)
- [Maneb co-treated with Paraquat] results in decreased expression of PRDM15 mRNA (PMID 36117858)
- Levodopa inhibits the reaction [[Maneb co-treated with Paraquat] results in decreased expression of PRDX3 protein] (PMID 23562983)
- [Maneb co-treated with Paraquat] results in decreased expression of PRDX3 protein (PMID 23562983)
- Minocycline inhibits the reaction [[Maneb co-treated with Paraquat] results in decreased expression of PRDX3 protein] (PMID 23562983)
- tetrakis(N-methyl-4-pyridiniumyl)porphine manganese(III) complex inhibits the reaction [[Maneb co-treated with Paraquat] results in decreased expression of PRDX3 protein] (PMID 23562983)
- PRDX6 gene mutant form results in increased susceptibility to Paraquat (PMID 12732627)
- PRDX6 protein affects the susceptibility to Paraquat (PMID 20713718)
- PRDX6 protein results in decreased susceptibility to Paraquat (PMID 16487056)
- PRKAA2 gene affects the susceptibility to Paraquat (PMID 25092649)
- PRKAG2 gene affects the susceptibility to Paraquat (PMID 32294219)
- [Paraquat co-treated with Maneb] results in decreased expression of PRKCZ mRNA (PMID 18386188)
- 2-(1-(3-dimethylaminopropyl)-5-methoxyindol-3-yl)-3-(1H-indol-3-yl)maleimide inhibits the reaction [Paraquat results in increased phosphorylation of PRKD1 protein] (PMID 21765237)
- Dapsone inhibits the reaction [Paraquat results in increased phosphorylation of PRKD1 protein] (PMID 21765237)
- 3-bromo-7-nitroindazole inhibits the reaction [[Paraquat co-treated with Maneb] results in increased nitrosation of PRKN protein] (PMID 23985028)
- Acetylcysteine inhibits the reaction [Paraquat results in increased expression of PRKN mRNA] (PMID 31368586)
- [Paraquat co-treated with Maneb] results in increased expression of PRKN protein (PMID 22563483)
- [Paraquat co-treated with Maneb] results in increased nitrosation of PRKN protein (PMID 23985028)
- [Paraquat co-treated with Maneb] affects the expression of PRL mRNA (PMID 22563483)
- [Maneb co-treated with Paraquat] results in decreased expression of PRMT8 mRNA (PMID 36117858)
- PRNP protein results in decreased susceptibility to Paraquat (PMID 15451062, 17896796)
- PROP1 gene mutant form results in decreased susceptibility to Paraquat (PMID 16713617, 19414510)
- [Paraquat co-treated with Maneb] affects the expression of PRR7 mRNA (PMID 22563483)
- [Maneb co-treated with Paraquat] results in increased expression of PRRT1 mRNA (PMID 36117858)
- [Paraquat co-treated with Maneb] results in decreased expression of PSAP mRNA (PMID 18386188)
- [Maneb co-treated with Paraquat] results in increased expression of PSEN1 mRNA (PMID 23963992)
- Melatonin inhibits the reaction [[Maneb co-treated with Paraquat] results in increased expression of PSEN1 mRNA] (PMID 23963992)
- [Maneb co-treated with Paraquat] results in decreased expression of PSMC4 mRNA (PMID 23963992)
- Melatonin inhibits the reaction [[Maneb co-treated with Paraquat] results in decreased expression of PSMC4 mRNA] (PMID 23963992)
- Acetylcysteine inhibits the reaction [Paraquat results in decreased methylation of PSMD1 mRNA] (PMID 34425375)
- [Maneb co-treated with Paraquat] results in increased expression of PTCHD4 mRNA (PMID 36117858)
- sodium boranocarbonate inhibits the reaction [Paraquat results in increased expression of PTGS2 protein] (PMID 33737140)
- [Maneb co-treated with Paraquat] results in decreased expression of PTK2B mRNA (PMID 36117858)
- [Maneb co-treated with Paraquat] results in decreased expression of PTPRF mRNA (PMID 36117858)
- [Maneb co-treated with Paraquat] results in decreased expression of PTPRO mRNA (PMID 36117858)
- [Maneb co-treated with Paraquat] results in decreased expression of PTPRU mRNA (PMID 36117858)
- ST2825 inhibits the reaction [Paraquat results in increased expression of PYY protein] (PMID 34811946)
- SYT1 protein affects the reaction [Paraquat results in increased expression of RAB26 mRNA] (PMID 35430322)
- SYT1 protein affects the reaction [Paraquat results in increased expression of RAB26 protein] (PMID 35430322)
- [Maneb co-treated with Paraquat] results in decreased expression of RAB27A mRNA (PMID 36117858)
- [Maneb co-treated with Paraquat] results in decreased expression of RAB40B mRNA (PMID 36117858)
- [Maneb co-treated with Paraquat] results in decreased expression of RAF1 mRNA (PMID 23963992)
- Melatonin inhibits the reaction [[Maneb co-treated with Paraquat] results in decreased expression of RAF1 mRNA] (PMID 23963992)
- Silymarin inhibits the reaction [[Maneb co-treated with Paraquat] results in decreased expression of RAF1 mRNA] (PMID 23963992)
- [Maneb co-treated with Paraquat] results in increased expression of RALGAPB mRNA (PMID 36117858)
- [Maneb co-treated with Paraquat] results in decreased expression of RAPGEFL1 mRNA (PMID 36117858)
- [Maneb co-treated with Paraquat] results in increased expression of RARS mRNA (PMID 36117858)
- [Maneb co-treated with Paraquat] results in increased expression of RASGEF1A mRNA (PMID 36117858)
- [Maneb co-treated with Paraquat] results in decreased expression of RASGRF2 mRNA (PMID 36117858)
- [Maneb co-treated with Paraquat] results in increased expression of RASGRP1 mRNA (PMID 36117858)
- [Maneb co-treated with Paraquat] results in decreased expression of RASSF8 mRNA (PMID 36117858)
- Minocycline inhibits the reaction [Paraquat results in decreased expression of RBFOX3 protein] (PMID 38189626)
- [Paraquat co-treated with Maneb] results in decreased expression of RBX1 mRNA (PMID 18386188)
- [Maneb co-treated with Paraquat] results in decreased expression of RCAN1 mRNA (PMID 36117858)
- [Maneb co-treated with Paraquat] results in increased expression of RCAN1 mRNA (PMID 36117858)
- acetovanillone inhibits the reaction [[Maneb co-treated with Paraquat] results in increased phosphorylation of RELA protein] (PMID 28202386)
- amlexanox inhibits the reaction [Paraquat affects the localization of RELA protein] (PMID 32763286)
- [Maneb co-treated with Paraquat] results in increased phosphorylation of RELA protein (PMID 28202386)
- [Paraquat co-treated with Maneb] results in increased phosphorylation of RELA protein (PMID 29568078)
- Paraquat promotes the reaction [endotoxin, Escherichia coli results in increased phosphorylation of RELA protein] (PMID 16919916)
- Paraquat results in increased expression of and affects the localization of RELA protein (PMID 28600744, 31299241)
- Paraquat results in increased expression of and results in increased phosphorylation of RELA protein (PMID 34463846)
- Phosphorothioate Oligonucleotides inhibits the reaction [Paraquat results in increased expression of RELA protein modified form] (PMID 28363843)
- plant extract, Puerariae Radix inhibits the reaction [Paraquat results in increased expression of RELA protein] (PMID 26758514)
- resolvin D1 analog inhibits the reaction [Paraquat results in increased phosphorylation of RELA protein] (PMID 30562684, 30571954)
- T0901317 inhibits the reaction [Paraquat results in increased expression of RELA protein] (PMID 28480221)
- Taurine inhibits the reaction [[Paraquat co-treated with Maneb] results in increased phosphorylation of RELA protein] (PMID 29568078)
- Thalidomide inhibits the reaction [Paraquat affects the localization of RELA protein] (PMID 23510834)
- RFFL protein affects the susceptibility to Paraquat (PMID 25250048)
- [Maneb co-treated with Paraquat] results in increased expression of RFLNB mRNA (PMID 36117858)
- [Maneb co-treated with Paraquat] results in decreased expression of RGS4 mRNA (PMID 36117858)
- [Maneb co-treated with Paraquat] results in decreased expression of RGS7 mRNA (PMID 36117858)
- [Maneb co-treated with Paraquat] results in decreased expression of RIMS3 mRNA (PMID 36117858)
- [Maneb co-treated with Paraquat] results in increased expression of RIPK1 mRNA (PMID 23963992)
- Silymarin inhibits the reaction [[Maneb co-treated with Paraquat] results in increased expression of RIPK1 mRNA] (PMID 23963992)
- [Maneb co-treated with Paraquat] results in decreased expression of RIT2 mRNA (PMID 36117858)
- [Maneb co-treated with Paraquat] results in decreased expression of RND1 mRNA (PMID 36117858)
- [Maneb co-treated with Paraquat] results in decreased expression of RNF150 mRNA (PMID 36117858)
- [Maneb co-treated with Paraquat] results in increased expression of RNF157 mRNA (PMID 36117858)
- [Maneb co-treated with Paraquat] results in decreased expression of RNF208 mRNA (PMID 36117858)
- [Maneb co-treated with Paraquat] results in increased expression of RNF220 mRNA (PMID 36117858)
- [Paraquat co-treated with Maneb] affects the expression of ROCK1 mRNA (PMID 22563483)
- [Maneb co-treated with Paraquat] results in decreased expression of RORA mRNA (PMID 36117858)
- [Paraquat co-treated with Maneb] results in decreased expression of RPL12 mRNA (PMID 18386188)
- [Maneb co-treated with Paraquat] results in decreased expression of RPL19 mRNA (PMID 23963992)
- Melatonin inhibits the reaction [[Maneb co-treated with Paraquat] results in decreased expression of RPL19 mRNA] (PMID 23963992)
- [Paraquat co-treated with Maneb] results in decreased expression of RPL41 mRNA (PMID 18386188)
- [Paraquat co-treated with Maneb] results in decreased expression of RPL8 mRNA (PMID 18386188)
- [Paraquat co-treated with Maneb] results in decreased expression of RPL9 mRNA (PMID 18386188)
- [Maneb co-treated with Paraquat] results in decreased expression of RPRM mRNA (PMID 36117858)
- [Paraquat co-treated with Maneb] results in decreased expression of RPS12 mRNA (PMID 18386188)
- [Paraquat co-treated with Maneb] results in decreased expression of RPS15 mRNA (PMID 18386188)
- [Paraquat co-treated with Maneb] results in decreased expression of RPS27 mRNA (PMID 18386188)
- [Paraquat co-treated with Maneb] results in decreased expression of RPS6KA2 mRNA (PMID 18386188)
- [Maneb co-treated with Paraquat] results in decreased expression of RRP12 mRNA (PMID 36117858)
- [Maneb co-treated with Paraquat] results in increased expression of RTN4 mRNA (PMID 23017109)
- [Maneb co-treated with Paraquat] results in decreased expression of RTN4R mRNA (PMID 36117858)
- [Paraquat co-treated with Maneb] affects the expression of RTN4RL2 mRNA (PMID 22563483)
- [Paraquat co-treated with Maneb] affects the expression of S100A8 mRNA (PMID 22563483)
- [Paraquat co-treated with Maneb] affects the expression of S100A9 mRNA (PMID 22563483)
- [Paraquat co-treated with Maneb] affects the expression of SAA2 mRNA (PMID 22563483)
- [Maneb co-treated with Paraquat] results in decreased expression of SACS mRNA (PMID 36117858)
- [Maneb co-treated with Paraquat] results in decreased expression of SAMD10 mRNA (PMID 36117858)
- [Maneb co-treated with Paraquat] results in decreased expression of SAMD14 mRNA (PMID 36117858)
- [Maneb co-treated with Paraquat] results in decreased expression of SAMD4 mRNA (PMID 36117858)
- [Maneb co-treated with Paraquat] results in increased expression of SAMTOR mRNA (PMID 36117858)
- [Maneb co-treated with Paraquat] results in decreased expression of SCAMP2 mRNA (PMID 23963992)
- Silymarin inhibits the reaction [[Maneb co-treated with Paraquat] results in decreased expression of SCAMP2 mRNA] (PMID 23963992)
- [Paraquat co-treated with Maneb] affects the expression of SCAND1 mRNA (PMID 22563483)
- [Maneb co-treated with Paraquat] results in decreased expression of SCN2A mRNA (PMID 36117858)
- [Maneb co-treated with Paraquat] results in decreased expression of SCN3B mRNA (PMID 36117858)
- [Paraquat co-treated with Maneb] results in decreased expression of SDHB mRNA (PMID 18386188)
- Acetylcysteine inhibits the reaction [Paraquat results in increased methylation of SEC31A mRNA] (PMID 34425375)
- resolvin D1 analog inhibits the reaction [Paraquat results in increased expression of SELP protein] (PMID 30562684, 30571954)
- [Maneb co-treated with Paraquat] results in increased expression of SEMA3E mRNA (PMID 36117858)
- [SNCA protein co-treated with Maneb co-treated with Paraquat] results in decreased expression of SEMA4D mRNA (PMID 23017109)
- [Maneb co-treated with Paraquat] results in decreased expression of SEMA5A mRNA (PMID 36117858)
- [Maneb co-treated with Paraquat] results in decreased expression of SEMA6B mRNA (PMID 36117858)
- [Maneb co-treated with Paraquat] results in decreased expression of SERP2 mRNA (PMID 36117858)
- [Maneb co-treated with Paraquat] results in decreased expression of SETD6 mRNA (PMID 36117858)
- [Maneb co-treated with Paraquat] results in increased expression of SFXN2 mRNA (PMID 36117858)
- [Maneb co-treated with Paraquat] results in decreased expression of SGSM1 mRNA (PMID 36117858)
- [Maneb co-treated with Paraquat] results in increased expression of SGSM2 mRNA (PMID 36117858)
